Chorismate biosynthesis in Brucella abortus (strain S19)

Class: Metabolic intermediate biosynthesis

Sub-pathway: chorismate from D-erythrose 4-phosphate and phosphoenolpyruvate
Step 3 of 7: 3-dehydroquinate dehydratase, gene aroQ (BAbS19_I08660), UniProt B2S5E0, EC 4.2.1.10
  3-dehydroquinate = 3-dehydroshikimate + H2O [RHEA:21096]
  Function: Catalyzes a trans-dehydration via an enolate intermediate.
  Evidence for the pathway: by sequence model
Step 4 of 7: Shikimate dehydrogenase (NADP(+)), gene aroE (BAbS19_I19380), UniProt B2S968, EC 1.1.1.25
  shikimate + NADP(+) = 3-dehydroshikimate + NADPH + H(+) [RHEA:17737]
  Function: Involved in the biosynthesis of the chorismate, which leads to the biosynthesis of aromatic amino acids. Catalyzes the reversible NADPH linked reduction of 3-dehydroshikimate (DHSA) to yield shikimate (SA).
  Evidence for the pathway: by sequence model
Step 5 of 7: Shikimate kinase, gene aroK (BAbS19_I19010), UniProt B2S8S9, EC 2.7.1.71
  shikimate + ATP = 3-phosphoshikimate + ADP + H(+) [RHEA:13121]
  Cofactors: Mg(2+)
  Location: Cytoplasm
  Evidence for the pathway: by sequence model
Step 6 of 7: 3-phosphoshikimate 1-carboxyvinyltransferase, gene aroA (BAbS19_I00220), UniProt B2S7T0, EC 2.5.1.19
  3-phosphoshikimate + phosphoenolpyruvate => 5-O-(1-carboxyvinyl)-3-phosphoshikimate + phosphate [RHEA:21256]
  Location: Cytoplasm
  Evidence for the pathway: by sequence model
Step 7 of 7: Chorismate synthase, gene aroC (BAbS19_I04190), UniProt B2S9R7, EC 4.2.3.5
  5-O-(1-carboxyvinyl)-3-phosphoshikimate = chorismate + phosphate [RHEA:21020]
  Cofactors: FMNH2
  Function: Catalyzes the anti-1,4-elimination of the C-3 phosphate and the C-6 proR hydrogen from 5-enolpyruvylshikimate-3-phosphate (EPSP) to yield chorismate, which is the branch point compound that serves as the starting substrate for the three terminal pathways of aromatic amino acid biosynthesis. This reaction introduces a second double bond into the aromatic ring system.
  Evidence for the pathway: by sequence model
